# C15orf61
Organism: Homo sapiens
Identifier: A6NNL5
Protein name: Uncharacterized protein C15orf61

Regulation collected from pathway and interaction resources:
- FOXP3 (Forkhead box protein P3) regulates transcription of C15orf61 [HTRIdb; PMID 20554955]

Intercellular roles and location: ecm, intracellular, secreted